# succinyl-CoA:(R)-benzylsuccinate CoA-transferase
EC 2.8.3.15
Class: Transferases > Transferring sulfur-containing groups > CoA-transferases
Systematic name: succinyl-CoA:(R)-2-benzylsuccinate CoA-transferase
Also called: benzylsuccinate CoA-transferase

[Reaction]
- succinyl-CoA + (R)-2-benzylsuccinate = succinate + (R)-2-benzylsuccinyl-CoA

[Reactions in KEGG]
- Benzylsuccinate + Succinyl-CoA <=> Benzylsuccinyl-CoA + Succinate (R05588)

[Substrates]
- succinyl-CoA; (R)-2-benzylsuccinate

[Products]
- succinate; (R)-2-benzylsuccinyl-CoA

[Pathways]
- Toluene degradation (map00623)
- Metabolic pathways (map01100)
- Microbial metabolism in diverse environments (map01120)

[Comment]
- Involved in anaerobic catabolism of toluene and is a strictly toluene-induced enzyme that catalyses the reversible regio- and enantio-selective synthesis of (R)-2-benzylsuccinyl-CoA. The enzyme from Thauera aromatica is inactive when (R)-benzylsuccinate is replaced by (S)-benzylsuccinate.

[Orthologs]
- benzylsuccinate CoA-transferase BbsF subunit (bbsF, K07544)
- benzylsuccinate CoA-transferase BbsE subunit (bbsE, K07543)

[History]
- EC 2.8.3.15 created 2003

[References]
- Leutwein C and Heider J. Succinyl-CoA:(R)-benzylsuccinate CoA-transferase: an enzyme of the anaerobic toluene catabolic pathway in denitrifying bacteria. J Bacteriol 183:4288-95 (2001) PMID:11418570
- Leutwein C and Heider J. Anaerobic toluene-catabolic pathway in denitrifying Thauera aromatica: activation and beta-oxidation of the first intermediate, (R)-(+)-benzylsuccinate. Microbiology 145 ( Pt 11):3265-71 (1999) PMID:10589736
- Leuthner B and Heider J. Anaerobic toluene catabolism of Thauera aromatica: the bbs operon codes for enzymes of beta oxidation of the intermediate benzylsuccinate. J Bacteriol 182:272-7 (2000) PMID:10629170
- Heider J. A new family of CoA-transferases. FEBS Lett 509:345-9 (2001) PMID:11749953
